Polyphenols
Rattus norvegicus, Comparative Toxicogenomics Database, MeSH D059808

Polyphenols results in decreased expression of mRNA:
- Abcg1, Acrv1, Adam2, Adam3, Adam32, Adcyap1, Adra1a, Adra1d, Adra2b, Agxt, Ahsg, Alas2, Alox12, Alpi, Amelx, Apln, Apob, Apoc3, Aqp4, Arrb2, Asic4, Aspa, Atp1a3, Atp1b4, Atp6v1e1, Avil, Avpr1a, Avpr2, B4galt1, Bcl2l1, Bcl2l11, Bdkrb2, Bet1l, Bgn, Bhmt, Bnip3l, Brca2, C3, C5ar1, Ca3, Cables1, Cabp1, Cadps, Camkv, Casp9, Ccl7, Ccn5, Ccr1, Cd2, Cd200, Cd247, Cd28, Cd3d, Cd40lg, Cd5, Cd52, Cd99l2, Cdc25b, Cdhr1, Cdk5rap1, Cdkn2c, Cdon, Cep170, Cep78, Cetn3, Cish, Cnga2, Cnga3, Cnr2, Coro7, Cox11, Cox6c-ps1, Cox7c, Cox8b, Cpn1, Crybb2, Crym, Csrnp2, Csrp3, Cst6, Ctnnb1, Ctsj, Cx3cr1, Cyct, Cyp11a1, Cyp1a1, Cyp2a1, Cyp2c12, Cyp2c22, Cyp2e1, Cyp3a62, Cysltr1, Cysltr2, Dbn1, Ddit4, Ddx25, Defb1, Degs1, Dffa, Dgkb, Dhfr, Dhrs9, Drd3, Eif3h, Enpp1, Epha5, Erap1, Erc2, Fabp2, Faim, Fbn2, Fdxr, Fgb, Fgf2, Fgr, Fzd3, Gabrb2, Gabrd, Gabre, Gabrr3, Gas7, Gata2, Gatm, Gcm1, Gjc2, Gjd2, Gng7, Gpld1, Gpr26, Gpr3, Gpx3, Gpx6, Grifin, Grik1, Grik5, Gstm3, Gtf2ird1, Gucy2g, Gzmb, Hacl1, Hapln1, Has2, Hcn1, Hcn2, Hcn3, Hes2, Hnmt, Hopx, Hpca, Hpcal4 (PMID 16293270)
- Hrk, Hsd17b7, Hsd3b1, Hsf2, Htr1d, Htr2b, Icam1, Ifnb1, Ifng, Igf2, Ighmbp2, Il10ra, Il12a, Il12b, Il2, Il24, Il2ra, Il5ra, Il6, Il7, Ilf3, Inhba, Inhbe, Ins1, Kcna2, Kcna4, Kcnab1, Kcne2, Kcnh5, Kcnk9, Kcnmb1, Kcnq3, Kcns1, Kcnv1, Klc1, Klf4, Klf6, Klrk1, Lbp, Lcat, Lilrb3, Lipc, Lpar3, Lpl, Lrit1, Ltb4r2, Maob, Mark1, Mb, Mc4r, Mcfd2, Mchr1, Me1, Meox2, Milr1, Mpp2, Mpp3, Muc3a, Mup5, Mvd, Myl1, Nat8b, Nat8f1, Nat8f5, Necab2, Neu3, Ngfr, Nkx2-1, Nol3, Nos1ap, Nphs1, Nr1h2, Nrp2, Nrxn3, Ntrk3, Nde1, Nup153, Nupr1, Odf1, Olr1, Opn1sw, Oxa1l, Oxtr, Pcsk6, Pde3b, Pde4dip, Pde6g, Pdgfrb, Pdk1, Pdk4, Pdpk1, Pex11a, Pfkfb2, Pfkfb3, Pfkfb4, Pik3c2g, Pip, Pitx1, Pkig, Pmpca, Pnck, Pnliprp2, Polr2m, Pomt1, Pou3f3, Ppp1r14b, Ppp1r9a, Prl3d1, Prok2, Prph, Prph2, Psgb1, Psmc3, Ptch1, Ptgdr, Ptgds, Ptpa, Rab3b, Rabep2, Rae1, Rassf2, Retn, Rgs19, Rgs3, Rgs7, RT1-N1, Scamp5, Scd, Scn1a, Sctr, Selenos, Sell, Sema4f, Semg1, Septin3, Serpina3m, Serpinb2, Sh3gl2, Shank2, Sirt2, Slc12a5, Slc13a2, Slc16a8, Slc17a6, Slc22a1, Slc24a3, Slc25a27, Slc26a1, Slc26a4, Slc26a5 (PMID 16293270)
- Slc34a3, Slc38a3, Slc5a7, Slco1a1, Slco1b2, Slco1c1, Snurf, Sod3, Spag4, Spmap2, Sqstm1, Srd5a2, Srf, Sstr3, Sult1c3, Sult2a6, Sval2, Sycp3, Syn3, Syt17, Tacr1, Tas2r123, Tas2r13, Tbkbp1, Tef, Tmem37, Tmlhe, Tmprss11d, Tnfrsf19, Tnfrsf4, Tnfsf10, Tnfsf11, Tnp1, Tob1, Tpbg, Tpm3, Tpsab1, Trhr, Txnl1, Tyr, Ube2b, Ugt2a1, Unc13c, Uts2, Uxs1, Vmp1, Wnt5a, Zfp37, Zfp46, Zmpste24 (PMID 16293270)

Polyphenols results in increased expression of mRNA:
- Abcc5, Blcap, Ccnd2, Csnk2b, Ctxn1, Cyp3a9, Cyp7a1, Mgll, Mycn, Olfm1, Pam, Pnlip, Ppp3cb, Scg3, Sptbn1, St3gal5, Syt7, Trpv4, Vps45 (PMID 16293270)

Polyphenols results in decreased activity of protein:
- Cyp1a1, Cyp1a2 (PMID 15831081)
- Casp3 (PMID 19602430)

Polyphenols results in increased activity of protein:
- Cat (PMID 18361738)
- Gsr (PMID 19602430)

Polyphenols results in increased expression of protein:
- Sirt1 (PMID 20673376)

Interactions in context:
- [Cadmium Chloride co-treated with Polyphenols] results in increased expression of BGLAP protein (PMID 25656917)
- Polyphenols inhibits the reaction [Capsaicin results in decreased expression of CALCA protein] (PMID 17997062)
- Polyphenols inhibits the reaction [Capsaicin results in increased secretion of CALCA protein] (PMID 17997062)
- Polyphenols inhibits the reaction [Potassium Chloride results in increased secretion of CALCA protein] (PMID 17997062)
- Polyphenols inhibits the reaction [Diethylnitrosamine results in increased activity of CASP3 protein] (PMID 19602430)
- Polyphenols results in decreased secretion of and affects the activity of CEL protein (PMID 16099206)
- Polyphenols inhibits the reaction [[EDN1 protein co-treated with Calcimycin] results in increased abundance of Superoxides] (PMID 20977430)
- Polyphenols inhibits the reaction [EDN1 protein results in decreased susceptibility to Acetylcholine] (PMID 20977430)
- Polyphenols inhibits the reaction [EDN1 protein results in increased expression of NCF1 mRNA] (PMID 20977430)
- Polyphenols inhibits the reaction [EDN1 protein results in increased expression of NCF1 protein] (PMID 20977430)
- Polyphenols inhibits the reaction [EDN1 protein results in increased phosphorylation of MAPK1 protein] (PMID 20977430)
- Polyphenols inhibits the reaction [EDN1 protein results in increased phosphorylation of MAPK3 protein] (PMID 20977430)
- Polyphenols inhibits the reaction [EDN1 protein results in increased susceptibility to Phenylephrine] (PMID 20977430)
- Polyphenols inhibits the reaction [methylmercuric chloride results in increased activity of GLS protein] (PMID 22223486)
- Polyphenols inhibits the reaction [methylmercuric chloride results in decreased activity of GLUL protein] (PMID 22223486)
- Polyphenols inhibits the reaction [methylmercuric chloride results in decreased expression of GRIN1 mRNA] (PMID 22223486)
- Polyphenols inhibits the reaction [methylmercuric chloride results in decreased expression of GRIN1 protein] (PMID 22223486)
- Polyphenols inhibits the reaction [methylmercuric chloride results in decreased expression of GRIN2A mRNA] (PMID 22223486)
- Polyphenols inhibits the reaction [methylmercuric chloride results in decreased expression of GRIN2A protein] (PMID 22223486)
- Polyphenols inhibits the reaction [[Lipopolysaccharides co-treated with IFNG protein co-treated with TNF protein] results in increased abundance of Nitric Oxide] (PMID 16366677)
- Polyphenols inhibits the reaction [[Lipopolysaccharides co-treated with IFNG protein co-treated with TNF protein] results in increased abundance of Reactive Oxygen Species] (PMID 16366677)
- Polyphenols inhibits the reaction [[Lipopolysaccharides co-treated with IFNG protein co-treated with TNF protein] results in increased expression of NOS2 mRNA] (PMID 16366677)
- Polyphenols promotes the reaction [[Lipopolysaccharides co-treated with IFNG protein co-treated with TNF protein] results in increased expression of SOD2 protein] (PMID 16366677)
- Polyphenols inhibits the reaction [Dietary Fats results in increased expression of IL1B mRNA] (PMID 22715380)
- Polyphenols inhibits the reaction [Dietary Fats results in increased expression of IL1B protein] (PMID 22715380)
- [Tea results in increased abundance of Polyphenols] which results in decreased expression of IL1R1 mRNA (PMID 16698589)
- [Tea results in increased abundance of Polyphenols] which results in increased expression of IL1R2 mRNA (PMID 16698589)
- [Tea results in increased abundance of Polyphenols] which results in increased expression of IL3 mRNA (PMID 16698589)
- [Tea results in increased abundance of Polyphenols] which results in decreased expression of IL3RA mRNA (PMID 16698589)
- [Tea results in increased abundance of Polyphenols] which results in increased expression of IL4 mRNA (PMID 16698589)
- Polyphenols inhibits the reaction [Dietary Fats results in increased expression of IL6 protein] (PMID 22715380)
- [Tea results in increased abundance of Polyphenols] which results in increased expression of IL6R mRNA (PMID 16698589)
- Polyphenols inhibits the reaction [Dietary Fats results in decreased expression of INS1 mRNA] (PMID 22715380)
- Polyphenols results in increased phosphorylation of and results in increased activity of MAPK1 protein (PMID 19602430)
- Polyphenols results in increased phosphorylation of and results in increased activity of MAPK3 protein (PMID 19602430)
- Polyphenols inhibits the reaction [Lipopolysaccharides results in increased expression of NOS2 mRNA] (PMID 16698588)
- Polyphenols inhibits the reaction [Lipopolysaccharides results in increased expression of NOS2 protein] (PMID 16698588)
- [Dietary Fats co-treated with Polyphenols] results in decreased expression of NR3C1 mRNA (PMID 22715380)
- Polyphenols inhibits the reaction [Diethylnitrosamine results in increased expression of PCNA protein] (PMID 24511000)
- Polyphenols inhibits the reaction [[Dietary Fats co-treated with Dietary Sucrose] results in decreased expression of PPARGC1A mRNA] (PMID 20673376)
- alfacalcidol promotes the reaction [Polyphenols inhibits the reaction [Lipopolysaccharides results in increased expression of PTGS2 mRNA]] (PMID 20069278)
- Polyphenols inhibits the reaction [Lipopolysaccharides results in increased expression of PTGS2 mRNA] (PMID 20069278)
- Polyphenols promotes the reaction [alfacalcidol inhibits the reaction [Lipopolysaccharides results in increased expression of PTGS2 mRNA]] (PMID 20069278)
- Polyphenols inhibits the reaction [Dietary Fats results in decreased expression of SOD1 protein] (PMID 22715380)
- alfacalcidol promotes the reaction [Polyphenols inhibits the reaction [Lipopolysaccharides results in increased expression of TNF mRNA]] (PMID 20069278)
- Polyphenols inhibits the reaction [Lipopolysaccharides results in increased expression of TNF mRNA] (PMID 16698588, 20069278)
- Polyphenols inhibits the reaction [Lipopolysaccharides results in increased expression of TNF protein] (PMID 16698588)
- Polyphenols promotes the reaction [alfacalcidol inhibits the reaction [Lipopolysaccharides results in increased expression of TNF mRNA]] (PMID 20069278)
- Polyphenols inhibits the reaction [Cadmium Chloride results in decreased expression of TNFRSF11B protein] (PMID 25656917)
- Polyphenols inhibits the reaction [Cadmium Chloride results in increased expression of TNFSF11 protein] (PMID 25656917)

Effects on cell and tissue processes:
- Polyphenols inhibits the reaction [Diethylnitrosamine results in increased positive regulation of cell population proliferation], in Liver (PMID 24511000)
